Reaction: L-alanine [side 1] + L-homoserine [side 2] = L-alanine [side 2] + L-homoserine [side 1]
Mass and charge balanced. Transport between compartments.

The same reaction in each source database:
- BiGG: L-Alanine [cytosol] + L-Homoserine [extracellular] = L-Homoserine [cytosol] + L-Alanine [extracellular]
- VMH: L-alanine [extracellular] + L-homoserine [cytosol] => L-alanine [cytosol] + L-homoserine [extracellular]

Names: Amino Acid-Polyamine-Organocation (APC)
EC numbers: 2.A.3.8.1
Source identifiers: BiGG r1570, VMH r1570
MetaNetX MNXR105527
